KPNA7 (Homo sapiens): relations recorded in Comparative Toxicogenomics Database

KPNA7 is affected by atorvastatin [PMID 34696514]; bis(2-chloroethyl) sulfide [PMID 25102026]; cadmium atom [PMID 31082426]; ivermectin [PMID 34696514]; methylisothiazolinone [PMID 31629900]; poly(I:C) [PMID 34696514].